MNXR168153: phosphate acyltransferase

Reaction: a fatty acyl-[ACP] (MNXM1090837) + phosphate (MNXM9) = holo-[ACP] (MNXM1091285) + an acyl phosphate (MNXM1999)
Not balanced or not checked.
EC numbers: 2.3.1.274 (phosphate acyltransferase)

The same reaction in each source database:
- Rhea 42292: a fatty acyl-[ACP] + phosphate = an acyl phosphate + holo-[ACP]
